ZDB-PUB-170913-8
GO-CAM causal activity model. Organism: Danio rerio.
Gene products: mef2ca, nup210, trip6

Activities in causal order:
1. protein-macromolecule adaptor activity, enabled by nup210 [direct assay, physical interaction: PMID 28586646]
   input: RNA polymerase II transcription regulator complex (made of mef2ca, trip6) [PMID 28586646]
   part of: nuclear pore [PMID 28586646]
   directly positively regulates (+) step 2 (RNA polymerase II transcription regulator complex DNA-binding transcription factor activity, RNA polymerase II-specific) [mutant phenotype: PMID 28586646]
2. DNA-binding transcription factor activity, RNA polymerase II-specific, enabled by RNA polymerase II transcription regulator complex (made of mef2ca, trip6) [author statement supported by traceable reference: PMID 28586646]
   is causally upstream of or within myoblast maturation [mutant phenotype: PMID 28586646]
3. activity of nup210 [mutant phenotype: PMID 28586646]
   is causally upstream of or within myoblast maturation [mutant phenotype: PMID 28586646]